Organism: Yersinia pseudotuberculosis serotype IB (strain PB1/+)

Sub-pathway: CDP-diacylglycerol from sn-glycerol 3-phosphate
Step 1 of 3: Glycerol-3-phosphate acyltransferase, gene plsB (YPTS_0391), UniProt B2K1U5, EC 2.3.1.15
  sn-glycerol 3-phosphate + an acyl-CoA = a 1-acyl-sn-glycero-3-phosphate + CoA [RHEA:15325]
  Location: Cell inner membrane; Peripheral membrane protein; Cytoplasmic side
  Evidence for the pathway: by sequence model

Pathway: CDP-diacylglycerol biosynthesis (phospholipid metabolism) in Yersinia pseudotuberculosis serotype IB (strain PB1/+).
